Left side:
- octadecan-1-ol: CHEBI:32154; formula C18H38O, charge 0; SMILES CCCCCCCCCCCCCCCCCCO
- hexadecanoyl-CoA [palmitoyl-CoA(4−)]: CHEBI:57379; formula C37H62N7O17P3S, charge -4; SMILES CCCCCCCCCCCCCCCC(=O)SCCNC(=O)CCNC(=O)[C@H](O)C(C)(C)COP(=O)([O-])OP(=O)([O-])OC[C@H]1O[C@@H](n2cnc3c(N)ncnc32)[C@H](O)[C@@H]1OP(=O)([O-])[O-]
Right side:
- octadecyl hexadecanoate [stearyl palmitate]: CHEBI:84066; formula C34H68O2, charge 0; SMILES CCCCCCCCCCCCCCCCCCOC(=O)CCCCCCCCCCCCCCC
- CoA [coenzyme A(4−)]: CHEBI:57287; formula C21H32N7O16P3S, charge -4; SMILES CC(C)(COP(=O)([O-])OP(=O)([O-])OC[C@H]1O[C@@H](n2cnc3c(N)ncnc32)[C@H](O)[C@@H]1OP(=O)([O-])[O-])[C@@H](O)C(=O)NCCC(=O)NCCS
Reaction SMILES (left to right): CCCCCCCCCCCCCCCCCCO.CCCCCCCCCCCCCCCC(=O)SCCNC(=O)CCNC(=O)[C@H](O)C(C)(C)COP(=O)([O-])OP(=O)([O-])OC[C@H]1O[C@@H](N2C=NC3=C2N=CN=C3N)[C@H](O)[C@@H]1OP(=O)([O-])[O-]>>CCCCCCCCCCCCCCCCCCOC(=O)CCCCCCCCCCCCCCC.CC(C)(COP(=O)([O-])OP(=O)([O-])OC[C@H]1O[C@@H](N2C=NC3=C2N=CN=C3N)[C@H](O)[C@@H]1OP(=O)([O-])[O-])[C@@H](O)C(=O)NCCC(=O)NCCS
Status: approved, chemically balanced.

Enzymes curated in Swiss-Prot (1 proteins, 1 organisms):
- Mycobacterium tuberculosis (strain ATCC 25618 / H37Rv): papA5, Phthiocerol/phthiodiolone dimycocerosyl transferase (P9WIN5; physiological direction left-to-right; experimental; PMID:15070765)

Literature: PMID:15070765

These participants make up RHEA:44120: octadecan-1-ol + hexadecanoyl-CoA = octadecyl hexadecanoate + CoA
